dibenzothiazyl disulfide
Cavia porcellus, Comparative Toxicogenomics Database, MeSH C028000

Dibenzothiazyl disulfide results in decreased activity of protein:
- GSR (PMID 18568896)
